One subsystem of Rienksma2014 - Genome-scale constraint-based metabolic model of M.tuberculosis (BioModels MODEL1411110000), a genome-scale metabolic model of Mycobacterium tuberculosis: 10 reactions and 12 genes.

1. R03018, EC 2.7.1.33
   ATP + Pantothenate => ADP + D-4-Phosphopantothenate  (cytoplasm)
   Genes: Rv1092c

2. R04231, EC 6.3.2.5
   L-Cysteine + CTP + D-4-Phosphopantothenate => Diphosphate + CMP + (R)-4-Phosphopantothenoyl-L-cysteine  (cytoplasm)
   Genes: Rv1391

3. R03269, EC 4.1.1.36
   (R)-4-Phosphopantothenoyl-L-cysteine => CO2 + Pantetheine 4-phosphate  (cytoplasm)
   Genes: Rv1391

4. R03035, EC 2.7.7.3
   ATP + Pantetheine 4-phosphate => Diphosphate + Dephospho-CoA  (cytoplasm)
   Genes: Rv2965c

5. R00130, EC 2.7.1.24
   ATP + Dephospho-CoA => ADP + CoA  (cytoplasm)
   Genes: Rv1631

6. R00006, EC 2.2.1.6
   2 Pyruvate => CO2 + 2-Acetolactate  (cytoplasm)
   Genes: (Rv3002c and Rv3003c) or Rv1820 or Rv3509c

7. R03051, EC 1.1.1.86
   H+ + NADPH + 2-Acetolactate => NADP+ + 2,3-Dihydroxy-3-methylbutanoate  (cytoplasm)
   Genes: Rv3001c

8. R01209, EC 4.2.1.9
   2,3-Dihydroxy-3-methylbutanoate => H2O + 3-Methyl-2-oxobutanoic acid  (cytoplasm)
   Genes: Rv0189c

9. R01226, EC 2.1.2.11
   H2O + 3-Methyl-2-oxobutanoic acid + 5,10-Methylenetetrahydrofolate => Tetrahydrofolate + 2-Dehydropantoate  (cytoplasm)
   Genes: Rv2225

10. R02472, EC 1.1.1.169
   H+ + NADPH + 2-Dehydropantoate => NADP+ + (R)-Pantoate  (cytoplasm)
   Genes: Rv2573

Genes: Rv1092c, Rv2965c, Rv1631, Rv3001c, Rv3002c, Rv3003c, Rv1820, Rv3509c, Rv0189c, Rv2225, Rv2573, Rv1391

Subsystem: Pantothenate and CoA biosynthesis